probable major facilitator superfamily (MFS) transporter probable MFS transporter (PA0811)

Organism: Pseudomonas aeruginosa PAO1
Location: Cytoplasmic Membrane
General function: transmembrane transport

Gene Ontology
Component: integral component of membrane
Process: transmembrane transport